# SI
Type: protein
Organism: Homo sapiens
Identifier: P14410
Protein name: Sucrase-isomaltase, intestinal

Curated causal relations that act on it:
1. PKA (protein family: PRKACA, PRKACG, PRKACB) acts, with unknown effect, on SI by phosphorylation at Ser7 (sGLEISLI).
  Evidence (PMID 8521865; in vitro): This paper reports the phosphorylation of the intracellular N-terminal tail of sucrase-isomaltase by protein kinase A and shows that this phosphorylation is targeted to Ser6 within a sequence Arg/Lys/Lys-Phe-Ser, which is conserved in all sucrase-isomaltase sequences known so far.